stigmast-7-enol
Mus musculus, Comparative Toxicogenomics Database, MeSH C031313

Stigmast-7-enol results in increased expression of mRNA:
- Abca1, Abcg1, Nr1h2, Nr1h3 (PMID 24582563)

Stigmast-7-enol results in increased activity of protein:
- Nr1h3 (PMID 24582563)

Interactions in context:
- stigmast-7-enol inhibits the reaction [Lipopolysaccharides results in decreased expression of ABCD2 mRNA] (PMID 36671029)
- stigmast-7-enol inhibits the reaction [Lipopolysaccharides results in decreased activity of ACOX1 protein] (PMID 36671029)
- stigmast-7-enol inhibits the reaction [Lipopolysaccharides results in increased activity of CAT protein] (PMID 36671029)
- stigmast-7-enol inhibits the reaction [Lipopolysaccharides results in increased expression of IL1B mRNA] (PMID 36671029)
- stigmast-7-enol inhibits the reaction [Lipopolysaccharides results in increased expression of NOS2 mRNA] (PMID 36671029)
- stigmast-7-enol inhibits the reaction [Lipopolysaccharides results in increased expression of NOS2 protein] (PMID 36671029)
- stigmast-7-enol inhibits the reaction [Lipopolysaccharides results in increased expression of TNF mRNA] (PMID 36671029)

Effects on cell and tissue processes:
- stigmast-7-enol inhibits the reaction [Lipopolysaccharides results in increased cellular response to oxidative stress], in Microglia, Cell Line (PMID 36671029)
- stigmast-7-enol inhibits the reaction [Lipopolysaccharides results in increased positive regulation of inflammatory response], in Microglia, Cell Line (PMID 36671029)
- stigmast-7-enol inhibits the reaction [[Lipopolysaccharides results in increased positive regulation of nitric oxide biosynthetic process] which results in increased abundance of Nitric Oxide], in Microglia, Cell Line (PMID 36671029)
- stigmast-7-enol inhibits the reaction [[Lipopolysaccharides results in increased positive regulation of reactive oxygen species biosynthetic process] which results in increased abundance of Reactive Oxygen Species], in Microglia, Cell Line (PMID 36671029)
- stigmast-7-enol affects regulation of mitochondrial membrane potential, in Microglia, Cell Line, Mitochondria, Mitochondrial Membranes (PMID 24582563)
